11H-14,15-EETA (cpd10510) in ModelSEED biochemistry

formula C20H31O4, charge -1, mass 335.0; SMILES CCCCCC1OC1/C=C/C(O)C/C=C\C/C=C\CCCC(=O)[O-]; InChIKey WLMZMBKVRPUYIG-LTCHCNGXSA-M

Synonyms: (5Z,8Z,12E)-14,15-Epoxy-11-hydroxyeicosa-5,8,12-trienoic acid; (5Z,8Z,12E)-14,15-Epoxy-11-hydroxyicosa-5,8,12-trienoic acid; 11-Hydroxy-14,15-EETA; 11-Hydroxy-14,15-epoxyeicosatrienoic acid

KEGG C14813

Formed in:
- 15(S)-HPETE <=> 11H-14,15-EETA (rxn04849, EC 1.14.14.1)
Consumed in:
- H2O + 11H-14,15-EETA <=> 11,14,15-THETA (rxn04851, EC 1.14.14.1)